periplasmic NAD degradation

Organism: Saccharomyces cerevisiae S288C
Source: YeastPathways SGD 22.5

Identifier: PERIPLASMA-NAD-DEGRADATION
Pathway class: Pathways
References: PMID 19416965, 16278456

Summary:
In some organisms, the metabolism of extracellular nicotinamide adenine dinucleotide (NAD+) plays an important role in purine salvage and uptake. In humans, for instance, extracellular NAD+ generated via cell lysis or other means can be salvaged for adenine through the following steps: 1) cleavage of NAD+ to AMP and nicotinamide mononucleotide (NMN) by NAD+ pyrophosphatase, 2) cleavage of AMP to release adenosine via 5-nucleotidase, 3) transport of extracellular adenosine into the cell via adenosine transporters, and 4) regeneration of adenine nucleotides from adenosine via phosphorylation. This process has been implicated human immune cell activation. 

Extracellular metabolism of NMN, but not NAD+, is known to occur in S. cerevisiae. This occurs via Pho5p, the major secreted acid phosphatase in yeast. Pho5p catalyzes the conversion of exogenous NMN in the periplasm to nicotinamide riboside (NR), a NAD+ precursor that can be imported into the cell and converted back to NAD+ via salvage pathways. Deletion of PHO5 prevents growth of a mutant disrupted in the NAD+ biosynthesis pathway on medium containing NMN. In addition to Pho5p, two other enzymes are known to play a role in catabolizing extracellular nucleotides in S. cerevisiae: the nucleotide pyrophosphatases/phosphodiesterases Npp1p and Npp2p. Both yeast enzymes belong to a superfamily of alkaline phosphatases that also includes extracellular 5-nucleotidases from mammals.

References: [PMID 19416965][PMID 16278456]

Reaction steps:
1. H2O + NAD+ => 2 H+ + β-nicotinamide D-ribonucleotide + AMP (EC 3.6.1.22; NADPYROPHOSPHAT-RXN)
   enzyme: NADH pyrophosphatase, encoded by NPY1 (YGL067W)
2. AMP + H2O => adenosine + phosphate (EC 3.1.3.5; AMP-DEPHOSPHORYLATION-RXN)
   enzyme: IMP 5'-nucleotidase, encoded by ISN1 (YOR155C)

Genes (2): NPY1, ISN1
